Curated chemical-gene interactions, Comparative Toxicogenomics Database
Organism: Sebastiscus marmoratus

The compound results in increased expression of mRNA:
- CYP19B, ESR1, ESR2 (PMID 23850073)

The compound affects the expression of mRNA:
- RXRA (PMID 23850073)

Compound: tributyltin (MeSH C011559)
